Pathway figure: AS-IV regulates proliferation and apoptosis in pituitary tumors by targeting TUBB4B
Paper: Astragaloside IV targets TUBB4B to inhibit proliferation and promote apoptosis of pituitary tumor cells via the STMN1/ERK pathway. Jiale Li, et al. Int J Mol Med. 2026 Jun;57(6). PMC13085978, F7
Text mining of the figure suggests these Homo sapiens genes: TUBB4B, STMN1, CDK4, CDK6, CCND1

Caption: Mechanism by which AS-IV regulates proliferation and apoptosis in pituitary tumors by targeting TUBB4B. AS-IV is chemically purified from the Chinese herbal medicine Astragalus membranaceus. AS-IV interacts with pituitary tumor cells by specifically binding TUBB4B, resulting in the formation of a TUBB4B-AS-IV complex. This complex formation decreases cytoskeletal stability while suppressing the expression of the downstream pathway protein STMN1 and its phosphorylation. Additionally, it inhibits the activation of the positive feedback loop of the ERK pathway, suppressing pituitary tumor proliferation and promoting apoptosis. AS-IV, astragaloside IV; TUBB4B, tubulin beta 4B class IVb; cPLA, cytosolic phospholipase A; STMN1, stathmin 1; CCN, cyclin
